Automatic matches of the figure's words to Homo sapiens gene names (unchecked): APP, VAPB, PC, MCU, PSD, PINK1, MFN2, GSK3B, FUS, BECN1, ATG5
Automatic matches of the figure's words to Mus musculus gene names (unchecked): App, Vapb, hpc, Ps, pc, Mcu, Psd, Pink1, Mfn2, Gsk3b, Fus, Becn1, Atg5

Caption: a AD: amyloid precursor protein (APP), along with its metabolites, and β- and γ-secretase enzymes are found in MERCS. The APP is first cleaved by β-secretase and then γ-secretase to release Aβ. Aβ has been shown to alter lipid metabolism at MERCS. b ALS: TDP-43 and FUS in the cytoplasm activate GSK3β by dephosphorylating it at cysteine 9. GSK3β can then disrupt VAPB and PTPIP51 binding, uncoupling the ER from the mitochondria and altering Ca2+signalling. Sig-1R can bind IP3R, stabilising it in the membrane, while loss of Sig-1R can result in ALS-like symptoms in mice and uncoupling of MERCS. c PD: WT or mutated α-Synuclein interacts with VAPB altering its binding to PTPIP51, disrupting MERCS and Ca2+signalling. Miro is present in MERCS and can disrupt Ca2+signalling and autophagy. PINK1 and Parkin, under mitophagy induction, have been shown to localise to MERCS and also impact on Ca2+signalling and to promote the phosphoubiquitination of MFN2, resulting in its degradation and the uncoupling of the mitochondria from the ER. PINK1 and Miro have also been associated with altered mitophagy as PINK1 interacts with BECN1. Key autophagy genes (e.g., ATG14L and ATG5) are also present in MERCS and impact on mitophagy, a pathway dysregulated in PD.
Paper: ER-mitochondria contact sites in neurodegeneration: genetic screening approaches to investigate novel disease mechanisms. Emma Louise Wilson, et al. Cell Death Differ. 2021 Jun;28(6):1804-1821. PMC8185109, F3
Pathway figure: Mitochondrial ER contact sites in neurodegeneration
